Relations of Homo sapiens CA7 in Comparative Toxicogenomics Database, through Pathway Commons
Pathway Commons computed the links between genes from records about chemicals. Many just mean that two genes share a chemical or a treatment in the cited papers.

CA7 has its state changed by SLC19A3 [PMID 26528626, 30344913]; SLC22A2 [PMID 16006492, 30344913]; SLC22A8 [PMID 15319347, 15496291, 16006492, 16291876, 30344913].
CA7 is affected by Arsenic [PMID 25304211]; Copper [PMID 24690739]; Resveratrol [PMID 23557933]; acetazolamide; benzo[a]pyrene [PMID 27901495]; bisphenol F [PMID 31601247]; disulfiram [PMID 24690739]; famotidine; fulvestrant [PMID 31601247]; hydralazine [PMID 17183730]; oryzalin; paracetamol [PMID 22230336]; valproic acid [PMID 17183730, 29154799].